Reaction: 3,4-Dimethoxyphenethylalcohol + H2O2 = Acceptor + 2 H2O
Not balanced or not checked.

The same reaction in each source database:
- SABIO-RK: H2O2 + 3,4-Dimethoxyphenethylalcohol = 2 H2O + Oxidized donor

Names: lignin peroxidase
EC numbers: 1.11.1.14 (lignin peroxidase)
Source identifiers: SABIO-RK 6975
MetaNetX MNXR133092
